GMFG (Homo sapiens): relations recorded in PhosphoSitePlus

GMFG has its phosphorylation controlled by ABL1 [PMID 24818551, 30811945].